A KEGG ortholog group

Pathways
  Endocytosis (map04144)

Functional classification
  KEGG Orthology (KO) > Brite Hierarchies > Protein families: genetic information processing > Membrane trafficking
  Membrane trafficking > Protein recycling > Rab GTPases and associated proteins > Rab11 associated proteins

Name of this ortholog: Rab11 family-interacting protein 1/2/5
KEGG ortholog K12484
Symbol: RAB11FIP1_2_5

Genes in model organisms
  Homo sapiens (human): RAB11FIP2, RAB11FIP5, RAB11FIP1
  Mus musculus (house mouse): Rab11fip5, Rab11fip2, Rab11fip1
  Drosophila melanogaster (fruit fly): Rip11
  Rattus norvegicus (rat): Rab11fip2, Rab11fip5, Rab11fip1
  Danio rerio (zebrafish): rab11fip2, rab11fip1a, rab11fip5a, rab11fip5b

References
  Horgan CP and McCaffrey MW. The dynamic Rab11-FIPs. Biochem Soc Trans 37:1032-6 (2009) doi:10.1042/BST0371032
  Lindsay AJ and McCaffrey MW. The C2 domains of the class I Rab11 family of interacting proteins target recycling vesicles to the plasma membrane. J Cell Sci 117:4365-75 (2004) doi:10.1242/jcs.01280
